Pathway figure: Electroacupuncture Ameliorates Depression-Like Behaviour in Rats by Enhancing Synaptic Plasticity via the GluN2B/CaMKII/CREB Signalling Pathway
Paper: Electroacupuncture Ameliorates Depression-Like Behaviour in Rats by Enhancing Synaptic Plasticity via the GluN2B/CaMKII/CREB Signalling Pathway. Kun Zhang, et al. Evid Based Complement Alternat Med. 2021;2021:2146001. PMC8580672, F1

Caption: Experimental procedures.
